Pathway: 1,2-propanediol degradation
Organism: Tolumonas auensis (strain DSM 9187 / NBRC 110442 / TA 4)

Class: Polyol metabolism

Member: Propionate kinase, gene pduW (Tola_1703), UniProt C4LFE6, EC 2.7.2.15
  propanoate + ATP = propanoyl phosphate + ADP [RHEA:23148]
  Location: Cytoplasm
  Evidence for the pathway: curator inference
